Kinetic measurements of one enzymatic reaction
Methylacidiphilum fumariolicum: alcohol dehydrogenase (cytochrome c) (EC 1.1.2.8), xoxF (I0JWN7). Source: Rare earth metals are essential for methanotrophic life in volcanic mudpots (PMID 24034209).
  forward direction; rate law Michaelis-Menten; pH 7, 40 °C; Km(1-Propanol) 7e-06 M, concentration(1-Propanol) 0 to 8e-05 M

Reaction: 1-Propanol + PQQ <-> Propanal + PQQH2 (SABIO-RK)